Pathway figure: Schematic diagram of the Bcl-w-induced signaling pathway by the activation of Sp1
Paper: Specificity Protein 1 Expression Contributes to Bcl-w-Induced Aggressiveness in Glioblastoma Multiforme. Woo Sang Lee, et al. Mol Cells. 2014 Jan 31;37(1):17-23. PMC3907011, Fig. 5
Automatic matches of the figure's words to Homo sapiens gene names (unchecked): SP1, NANOG, SOX2

Caption: Schematic diagram of the Bcl-w-induced signaling pathway by the activation of Sp1. Bcl-w enhanced the invasive potential of glioblastoma U251 cells by stimulating MMP-2 via increasing expression of the transcription factor Sp1 in the nucleus, and promoted neurosphere formation and glioma stem-like cell markers expression, Musashi, Nanog, Oct4 and Sox2. In conclusion, Bcl-w promotes the properties of GBM aggressiveness by activating Sp1.
